2,3-dihydroxynaphthalene
Homo sapiens, Comparative Toxicogenomics Database, MeSH C053499

Interactions in context:
- COMT protein results in increased methylation of 2,3-dihydroxynaphthalene (PMID 11160877)
